Polyamine-modulated factor 1 (gene PMF1, UniProt Q6P1K2, HMDBP11407, locus 1q12); also called PMF-1

Organism: Homo sapiens
Location: Nucleus; Chromosome; centromere; kinetochore
General function: Involved in leucine zipper domain binding
Specific function: Part of the MIS12 complex which is required for normal chromosome alignment and segregation and kinetochore formation during mitosis. May act as a cotranscription partner of NFE2L2 involved in regulation of polyamine-induced transcription of SSAT
Domains: Nnf1 (PF03980)

Associated metabolites
Spermine; Spermidine; Norspermidine; N1-Acetylspermine; Putrescine

References
PMID 14702039, PMID 15489334, PMID 16710414, PMID 19413330, PMID 17974005, PMID 19007248, PMID 10419538, PMID 11256947, PMID 12020345, PMID 15502821, PMID 16585270